LXRs regulate gene expression linked to cholesterol transport and efflux (part 1 of 2)

Organism: Homo sapiens
Source: Reactome R-HSA-9029569

Part of: LXR-mediated signaling

The liver X receptors (LXRs), LXRα (NR1H3) and LXRβ (NR1H2), are nuclear receptors that are activated by endogenous oxysterols, oxidized derivatives of cholesterol (Janowski BA et al. 1996). When cellular oxysterols accumulate as a result of increasing concentrations of cholesterol, NR1H2,3 induce the transcription of genes that protect cells from cholesterol overload (Zhao C & Dahlman‑Wright K 2010; Ma Z et al. 2017). In peripheral cells such as macrophages, NR1H2 and NR1H3 increase cholesterol efflux by inducing expression of ATP-binding cassette subfamily A type 1 (ABCA1), ABCG1, and apolipoprotein APOE (Jakobsson T et al. 2009; Laffitte BA et al. 2001; Mak PA et al. 2002). In the intestine, LXR agonists decrease cholesterol absorption through induction of ABCA1, ABCG5, and ABCG8 (Repa JJ et al. 2000; Back SS et al. 2013). Cholesterol removal from non-hepatic peripheral cells, such as lipid-laden macrophages, and its delivery back to the liver for catabolism and excretion are processes collectively known as reverse cholesterol transport (RCT) (Francis GA 2010; Rosenson RS et al. 2012). This Reactome module describes the activation of several direct NR1H2,3 target genes that are closely associated with the RCT pathway, including genes encoding membrane lipid transporters, such ABCA1, ABCG1, ABCG5, ABCG8 and a cluster of apolipoprotein genes APOE, APOC1, APOC2 and APOC4 (Jakobsson T et al. 2009; Back SS et al. 2013; Mak PA et al. 2002).
Evidence (PubMed): 12032151, 19837721, 20736082, 22508840, 19481530, 11149950, 27669666, 8878485, 23790976, 10968783

Steps, following the curated links (steps without a link are placed after those that make their inputs), 40 in all:

Reaction 1: Oxysterol binds to the ABCA1 gene:NR1H2,3:RXR:NCOR:GPS2:TBL1:HDAC3 complex
In macrophages, excess of cholesterol leads to the formation of oxysterols, the natural ligands of liver X receptors LXRα (NR1H3) and LXRβ (NR1H2), which belong to the nuclear receptor superfamily of ligand-activated transcription factors. Activation of NR1H2,3 induces expression of ATP-binding cassette transporter A1 (ABCA1), which acts in the plasma membrane and endosomal system to promote cellular cholesterol transfer to lipid-poor apolipoproteins, such as ApoA1 and ApoE associated with high density lipoprotein (HDL) formation (Ignatova ID et al. 2013; Vedhachalam C et a. 2007). NR1H3 (LXRα) was found to be a stronger activator of ABCA1 expression in response to LXR agonists in mouse bone marrow-derived macrophages and in human primary macrophages (Bischoff ED et al. 2010; Ishibashi M et al. 2013). Cholesteryl esters accumulate in various tissues of mice lacking NR1H3, and in cells of the male reproductive system this is directly attributable to reduced expression of ABCA1 (Ouvrier A et al. 2009). Moreover, loss of ABCA1 in humans results in Tangier disease, a condition in which patients have extremely low levels of circulating HDL, massive accumulation of cholesterol in macrophages, and an increased risk for developing atherosclerosis (Rust S et al. 1999). Treatment with the synthetic NR1H2,3 agonist, T0901317, increased expression of ABCA1 mRNA in cells and tissues of wild type, but not NR1H2,3-null mice (Wagner BL et al. 2003; Repa JJ et al. 2000). At the same time, “unliganded” NR1H2,3 repressed basal expression of ABCA1 in a tissue-specific manner, occurring in macrophages and intestinal mucosa but not in several other mouse tissues (Wagner BL et al. 2003). Treatment of human THP-1 macrophages with endogenous (25-hydroxycholesterol) or synthetic (T0901317) NR1H2,3 ligands stimulated both transcriptional and posttranscriptional pathways affecting ABCA1 expression (Ignatova ID et al. 2013).
NR1H2 or NR1H3 heterodimerizes with retinoid X receptors (RXR) and binds to LXR-response elements (LXREs) consisting of a direct repeat of the core sequence 5'-AGGTCA-3' separated by 4 nucleotides (DR4) in the DNA of target genes (Wiebel FF & Gustafsson JA 1997). The human ABCA1 promoter was found to contain a LXRE located about 50 bp upstream of the transcription start site (Costet P et al. 2000). Gel shift experiments showed that NR1H2,3:RXR heterodimers bind to the isolated LXREs from human ABCA1 (Costet P et al. 2000). Further, the ligand-selective regulation of ABCA1 was observed when ABCA1 promoter-luciferase reporter constructs were transfected into human embryonic kidney 293T cells or human liver carcinoma HepG2 cells that were then treated with T0901317 or 25-hydroxycholesterol to show enhanced luciferase activity (Ignatova ID et al. 2013). Unliganded LXR:RXR actively suppresses transcription by recruiting a corepressor complex. A mammalian two-hybrid analysis, using GAL4 fusions of the receptor interaction domains (ID) from the nuclear receptor corepressor (NCOR1) and the silencing mediator of retinoic acid and thyroid hormone receptors (SMRT or NCOR2) transiently co-expressed with VP-16 fusions of NR1H3 or NR1H2 ligand binding domains in monkey kidney fibroblasts CV-1 cells showed that in the absence of ligand, both NR1H2 and NR1H3 interacted with the corepressor IDs of NCOR and SMRT (Wagner BL et al. 2003). Biochemical work has identified a core complex consisting of NCOR, histone deacetylase 3 (HDAC3), transducin β-like proteins (TBL1, TBLR1), and G protein pathway suppressor 2 (GPS2) (Zhang J et al. 2002). The chromatin immunoprecipitation (ChIP) assays in HepG2 cells revealed that, in the absence of GW3965, a synthetic NR1H2,3 agonist, NCOR and HDAC3 were associated with ABCA1 promoter, while agonist treatment caused their dissociation and induced recruitment of histone acetyltransferase (HAT) CBP and RNA polymerase II (Jakobsson T et al. 2009). TBLR1 was also present at the promoter and unaffected by the ligand status. GPS2 was found to occupy the ABCA1 promoter in the absence of ligand but was released upon GW3965 treatment, while NR1H2,3 (LXR) recruitment was observed already in the absence of ligand and further enhanced upon ligand activation (Jakobsson T et al. 2009). The inclusion of RXR in the re-ChIP assays demonstrates that GPS2 associates with the LXR:RXR heterodimer. Importantly, similar recruitment patterns were obtained in human THP-1 macrophages. Thus, at the ABCA1 promoter, NR1H2,3 ligand triggers exchange of a GPS corepressor complex (containing NCoR, HDAC3, TBLR1) for the coactivator complex devoid of GPS2 (Jakobsson T et al. 2009).
Inputs: LXR ligand + ABCA1gene:LXR:RXR:NCOR:GPS2:TBL1:HDAC3
Outputs: ABCA1gene:LXR:RXR:LXR ligands:NCOR:GPS2:TBL1:HDAC3
Location: nucleoplasm
Where:
  LXR ligand = any of 24(S),25-EC, 22R-hydroxycholesterol, Cerebrosterol, 27-OH-CHOL
  24(S),25-EC = 24(S),25-epoxycholesterol
  22R-hydroxycholesterol = (22R)-22-hydroxycholesterol
  Cerebrosterol = (24S)-24-hydroxycholesterol
  27-OH-CHOL = (25R)-cholest-5-ene-3beta,26-diol
  ABCA1gene:LXR:RXR:NCOR:GPS2:TBL1:HDAC3 = complex of NCOR:GPS2:TBL1:HDAC3, ABCA1 gene, LXR:RXR
  NCOR:GPS2:TBL1:HDAC3 = complex of GPS2, TBL1, HDAC3, NCOR1, NCOR2
  TBL1 = any of TBL1X, TBL1XR1
  NCOR1, NCOR2 = any of NCOR1, NCOR2
  LXR:RXR = any of NR1H2:RXRA, NR1H3:RXRB, NR1H3:RXRA
  NR1H2:RXRA = complex of RXRA, NR1H2
  NR1H3:RXRB = complex of RXRB, NR1H3
  NR1H3:RXRA = complex of RXRA, NR1H3
  ABCA1gene:LXR:RXR:LXR ligands:NCOR:GPS2:TBL1:HDAC3 = complex of NCOR:GPS2:TBL1:HDAC3, ABCA1 gene, LXR:RXR, LXR ligand
Evidence (PubMed): 19395734, 11931768, 19481530, 12897148, 10431238, 17604270, 23313547, 23686114, 9199332, 10858438, 20388921, 10968783
Next: step 8, step 2

Reaction 2: ABCA1 gene transcription regulated by NR1H2 or NR1H3
The ATP-binding cassette transporter A1 (ABCA1) gene is transcribed to yield mRNA.
T0901317 or GW3965, two synthetic agonists of liver X-receptors (LXRα, NR1H3 and LXRβ, NR1H2) or cholesterol-loading signiﬁcantly induced the expression of ABCA1 mRNA in mouse RAW 264.7 and human THP1 macrophage cell lines (Costet P et al. 2000; Venkateswaran A et al. 2000; Whitney KD et al. 2001; Jakobsson T et al. 2009). Similar regulation of ABCA1 mRNA expression by NR1H2, 3 agonists was observed in human peripheral blood-derived monocytes (Larrede S et al. 2009). Treatment with T0901317 increased expression of ABCA1 mRNA in variety of cells and tissues isolated from wild type but not LXR-/- mice (lacking both NR1H3 and NR1H2) (Repa JJ et al. 2000; Wagner BL et al. 2003). At the same time, NR1H2, 3 repressed basal expression of ABCA1 in a tissue-specific manner, occurring in macrophages and intestinal mucosa but not in several other mouse tissues (Wagner BL et al. 2003). Treatment of human THP-1 macrophages with endogenous (25-hydroxycholesterol) or synthetic (T0901317) ligands of NR1H2,3 stimulated both transcriptional and posttranscriptional events to enhance ABCA1 expression (Ignatova ID et al. 2013). NR1H2,3-induced expression of ABCA1 is thought to promote ABCA1-mediated cellular cholesterol transport across the plasma membrane to lipid-poor apolipoproteins, such as ApoA1 and ApoE in the generation of nascent high-density lipoproteins (HDL) particles (Ignatova ID et al. 2013; Vedhachalam C et a. 2007). Loss of ABCA1 in humans results in Tangier disease, a condition in which patients have extremely low levels of circulating HDL, massive accumulation of cholesterol in macrophages, and an increased risk for developing atherosclerosis (Rust S et al. 1999).
Multiple microRNAs have been identified as regulators of ABCA1 mRNA levels (Horie T et al. 2010; Sun D et al. 2012; de Aguiar Vallim TQ et al. 2013).
Inputs: ABCA1 gene [nucleoplasm]
Outputs: ABCA1 mRNA [cytosol]
Activators (+): EP300:NCOA1:LXR:RXR:LXR ligand:ABCA1 gene [nucleoplasm]
Where:
  EP300:NCOA1:LXR:RXR:LXR ligand:ABCA1 gene = complex of NCOA1:LXR:RXR:LXR ligand:ABCA1 gene, EP300
  NCOA1:LXR:RXR:LXR ligand:ABCA1 gene = complex of ABCA1gene:LXR:RXR:LXR ligands, NCOA1
  ABCA1gene:LXR:RXR:LXR ligands = complex of ABCA1 gene, LXR:RXR, LXR ligand
Evidence (PubMed): 19729607, 22673513, 12897148, 10431238, 20855588, 11546778, 10968783, 11035776, 19481530, 14764426, 17604270, 23519696, 23686114, 10858438
Next: step 6, step 3, step 4, step 5

Reaction 3: miR-26 binds to the 3'UTR of the ABCA1 mRNA
Micro RNA miR-26 was identified as a liver X receptor (LXR or NR1H2,3)-repressed miRNA in macrophage cell lines (Sun D et al. 2012). miR-26 suppressed translation of ATP-binding cassette transporter A1 (ABCA1) mRNA in NR1H2,3 (LXR)‐activated human (THP-1) and mouse (RAW264.7) macrophage cell lines. Bioinformatic tools for miRNA target prediction identified a highly conserved seed regions for miR‐26a and miR‐26b in the 3′UTR of the ABCA1 transcript that was confirmed by 3’UTR luciferase assay methods (Sun D et al. 2012). Moreover, miR‐26 was shown to reduce cellular ABCA1 protein levels and abrogate NR1H2,3‐dependent cholesterol efflux in RAW264.7 cells by targeting ABCA1 and ARL4C (ARL7) mRNA (Sun D et al. 2012). Conversely, treating RAW cells with miR-26 inhibitors, increased ABCA1 protein levels, and enhanced LXR agonist-mediated cholesterol efflux (Sun D et al. 2012). TheThe Reactome event describes the miR-26- regulated translation of ABCA1 mRNA in response to NR1H2,3 natural ligands. The annotation is based on the study with GW3965 and T0901317, the synthetic agonists of NR1H2,3 (Sun D et al. 2012).
Inputs: ABCA1 mRNA + miR-26 RISC
Outputs: ABCA1 mRNA:miR-26 RISC
Location: cytosol
Where:
  miR-26 RISC = any of miR-26A RISC, miR-26B RISC
  miR-26A RISC = any of miR-26A Endonucleolytic RISC, miR-26A Nonendonucleolytic RISC
  miR-26A Endonucleolytic RISC = complex of TNRC6 (GW182), MOV10, miR-26A Endonucleolytic Minimal RISC
  TNRC6 (GW182) = any of TNRC6A, TNRC6B, TNRC6C
  miR-26A Endonucleolytic Minimal RISC = complex of AGO2, miR-26A
  miR-26A = any of MIR26A1, MIR26A2
  miR-26A Nonendonucleolytic RISC = complex of TNRC6 (GW182), MOV10, miR-26A Nonendonucleolytic Minimal RISC
  miR-26A Nonendonucleolytic Minimal RISC = complex of miR-26A, Nonendonucleolytic Argonaute
  Nonendonucleolytic Argonaute = any of AGO1, AGO3, AGO4
  miR-26B RISC = any of miR-26B Endonucleolytic RISC, miR-26B Nonendonucleolytic RISC
  miR-26B Endonucleolytic RISC = complex of TNRC6 (GW182), MOV10, miR-26B Endonucleolytic Minimal RISC
  miR-26B Endonucleolytic Minimal RISC = complex of AGO2, miR-26B (MIR26B)
  miR-26B Nonendonucleolytic RISC = complex of miR-26B Nonendonucleolytic Minimal RISC, TNRC6 (GW182), MOV10
  miR-26B Nonendonucleolytic Minimal RISC = complex of miR-26B (MIR26B), Nonendonucleolytic Argonaute
  ABCA1 mRNA:miR-26 RISC = complex of ABCA1 mRNA, miR-26 RISC
Evidence (PubMed): 22673513
Next: step 6

Reaction 4: miR-144 binds to the 3'UTR of the ABCA1 mRNA
Expression of the ATP-binding cassette transporter A1 (ABCA1) gene is induced by oxysterol-activated transcription factors liver X receptor α (LXRα, NR1H3) and LXRβ (NR1H2) and their heterodimeric partners, retinoid X receptors (RXR) via functional LXR response element (LXRE) (Costet P et al. 2000; Ignatova ID et al. 2013). NR1H2, 3-induced expression of ABCA1 is thought to promote ABCA1-mediated cellular cholesterol transport across the plasma membrane to lipid poor apolipoproteins, such as ApoA1 and ApoE in the generation of nascent HDL particles (Vedhachalam C et a. 2007; Ignatova ID et al. 2013). MicroRNA (miR-144) was found to bind the 3'-untranslated region (3'UTR) of ABCA1 mRNA to prohibit translation and reduce ABCA1-mediated cholesterol efflux from hepatocytes (de Aguiar Vallim TQ et al. 2013). In the liver, the farnesoid X receptor (FXR or NR1H4) often acts in opposition to LXRs in the regulation of cholesterol homeostasis. Indeed, FXR activation increases miR-144 expression to decrease hepatic ABCA1 levels and reduce circulating HDL concentrations in mouse models (de Aguiar Vallim TQ et al. 2013). Further, overexpression of miR-144 in a human hepatoma cell line (Hep3B) resulted in a decrease in both ABCA1 protein and efflux of cholesterol to lipid-poor ApoA-I, in the absence of a change in ABCA1 mRNA (de Aguiar Vallim TQ et al. 2013). Hepatic ABCA1 activity is responsible for ~75% of circulating HDL levels (with adipose and intestine contributing to the remainder). While macrophage ABCA1 activity is important in limiting foam cell formation during atherogenesis, macrophage ABCA1-generated HDL particles are not sufficiently abundant to significantly impact the circulating HDL pool. Of note, FXR is not expressed in macrophages, thus FXR/miR-144 is unlikely to contribute greatly to foam cell formation in atherogenesis, but FXR/miR-144 will more dramatically alter circulating serum HDL concentrations through its actions in the liver (de Aguiar Vallim TQ et al. 2013).
Inputs: ABCA1 mRNA + miR-144 RISC
Outputs: ABCA1 mRNA:miR-144 RISC
Location: cytosol
Where:
  miR-144 RISC = any of miR-144:EIF2C2:MOV10:TNRC6, miR-144:EIF2C1,3,4:MOV10:TNRC6
  miR-144:EIF2C2:MOV10:TNRC6 = complex of TNRC6 (GW182), MOV10, miR-144:AGO2
  miR-144:AGO2 = complex of MIR144, AGO2
  miR-144:EIF2C1,3,4:MOV10:TNRC6 = complex of TNRC6 (GW182), Argonaute1/3/4: miR-144, MOV10
  Argonaute1/3/4: miR-144 = complex of MIR144, Nonendonucleolytic Argonaute
  ABCA1 mRNA:miR-144 RISC = complex of ABCA1 mRNA, miR-144 RISC
Evidence (PubMed): 17604270, 23519696, 23686114, 10858438
Next: step 6

Reaction 5: miR-33 binds to the 3'UTR of the ABCA1 mRNA
ATP-binding cassette transporter A1 (ABCA1) is a target of micro RNA 33 (miR-33) (Rayner KJ et al. 2010; Marquart TJ et al. 2010; Najafi-Shoushtari SH et al.2010; Horie T et al. 2010; Zaiou M et al. 2018). The miR33 family consists of two intronic miRNAs, miR-33a and miR-33b, which are encoded within the introns of the sterol regulatory element-binding proteins (SREBP) 2 and 1 genes, respectively (Marquart TJ et al. 2010; Najafi-Shoushtari SH et al.2010; Horie T et al. 2010). Under conditions that stimulate SREBP transcription, miR-33a/b are co-expressed with their host genes and reciprocally regulate genes such as ABCA1 that are involved in cellular cholesterol efflux and high-density lipoprotein (HDL) biogenesis (Marquart TJ et al. 2010; Najafi-Shoushtari SH et al.2010; Horie T et al. 2010). Expression of the ABCA1 gene is induced by oxysterol-activated transcription factors liver X receptor α (LXRα, NR1H3) and LXRβ (NR1H2) and their heterodimeric partners, retinoid X receptors (RXR) via functional LXR response element (LXRE) in target genes (Costet P et al. 2000; Ignatova ID et al. 2013). miR-33 was found to suppress expression of ABCA1 in human macrophages (THP-1) and hepatocytes (HepG2, Hep3B ) treated with a synthetic agonist, T0901317, of LXRs (Rayner KJ et al. 2010; Marquart TJ et al. 2010). Inhibition of endogenous miR-33 by anti-miR-33 increased the expression of ABCA1 in THP-1 and HepG2 cells (Rayner KJ et al. 2010). In vivo studies showed that liver ABCA1 protein and serum HDL-C levels were higher in miR-33-deficient mice than in control mice (Horie T et al. 2010). In line with this, a study reported that healthy individuals with high HDL-C levels often overexpress ABCA1 and ABCG1 and show a decrease of miR-33a in their peripheral blood mononuclear cells (Scherrer DZ et al. 2015). Analysis of the 3' untranslated region (3'UTR) of ABCA1 identified sequences that are partially complementary to miR-33 sequences (Marquart TJ et al. 2010). Importantly, these sequences are evolutionarily conserved across animal species (Marquart TJ et al. 2010). Further, a 3'UTR luciferase reporter assay showed that miR-33 directly binds the ABCA1 3′UTR when human embryonic kidney (HEK293T) cells were cotransfected with luciferase reporter constructs fused to the 3′UTR of ABCA1 and control miR or miR-33 (Rayner KJ et al. 2010; Horie T et al. 2010; Najafi-Shoushtari SH et al. 2010). Mutation in the potential binding site in the 3′-UTR abolished the effect of miR-33 (Horie T et al. 2010). The Reactome event describes the miR-33- regulated translation of ABCA1 mRNA in response to NR1H2,3 natural ligands. The annotation is based on studies with T0901317, the synthetic agonist of NR1H2,3 (Rayner KJ et al. 2010; Marquart TJ et al. 2010).
Inputs: ABCA1 mRNA + miR-33 RISC
Outputs: ABCA1 mRNA:miR-33 RISC
Location: cytosol
Where:
  miR-33 RISC = any of miR-33A RISC, miR-33B RISC
  miR-33A RISC = any of miR-33A:AGO2:MOV10:TNRC6, miR-33A:EIF2C1,3,4:MOV10:TNRC6
  miR-33A:AGO2:MOV10:TNRC6 = complex of TNRC6 (GW182), MOV10, miR-33A:AGO2
  miR-33A:AGO2 = complex of MIR33A, AGO2
  miR-33A:EIF2C1,3,4:MOV10:TNRC6 = complex of TNRC6 (GW182), MOV10, Argonaute1/3/4: miR-33A
  Argonaute1/3/4: miR-33A = complex of MIR33A, Nonendonucleolytic Argonaute
  miR-33B RISC = any of miR-33B:AGO2:MOV10:TNRC6, miR-33B:EIF2C1,3,4:MOV10:TNRC6
  miR-33B:AGO2:MOV10:TNRC6 = complex of TNRC6 (GW182), miR-33B:AGO2, MOV10
  miR-33B:AGO2 = complex of AGO2, MIR33B
  miR-33B:EIF2C1,3,4:MOV10:TNRC6 = complex of TNRC6 (GW182), MOV10, Argonaute1/3/4: miR-33B
  Argonaute1/3/4: miR-33B = complex of Nonendonucleolytic Argonaute, MIR33B
  ABCA1 mRNA:miR-33 RISC = complex of ABCA1 mRNA, miR-33 RISC
Evidence (PubMed): 29772548, 20566875, 20466885, 26051418, 20855588, 20466882, 23686114, 10858438
Next: step 6

Reaction 6: ABCA1 mRNA is translated
The ATP-binding cassette sub-family A member 1 (ABCA1) mRNA is translated to yield ABCA1 protein.
Synthetic agonists of liver X-receptors (LXRα, NR1H3 and LXRβ, NR1H2) or cholesterol-loading signiﬁcantly induced the expression of ABCA1 protein in mouse RAW 264.7 and human THP-1 macrophage cell lines (Beyea MM et al. 2007; Ku CS et al. 2012). Similar regulation of ABCA1 protein expression by NR1H2, 3 agonists was observed in human peripheral blood-derived monocytes (Mauerer R et al. 2009). Treatment of THP-1 macrophages with endogenous (25-hydroxycholesterol) or synthetic (T0901317) ligands of NR1H2,3 stimulated both transcriptional and posttranscriptional pathways to enhance ABCA1 expression (Ignatova ID et al. 2013). Further, partial inhibition of oxidosqualene:lanosterol cyclase (OSC) stimulated synthesis of the NR1H2,3 agonist 24(S),25-epoxycholesterol (24(S),25-epoxy) and enhanced ABCA1-mediated cholesterol efflux in THP-1 cells (Beyea MM et al. 2007). NR1H3 and NR1H2-induced expression of ABCA1 is thought to promote cellular cholesterol transfer to lipid-poor apolipoproteins such as ApoA1 and ApoE in the formation of nascent HDL particles (Ignatova ID et al. 2013; Vedhachalam C et al. 2007). Loss of ABCA1 in humans results in Tangier disease, a condition in which patients have extremely low levels of circulating HDL, massive accumulation of cholesterol in macrophages, and an increased risk for developing atherosclerosis (Rust S et al. 1999).
MicroRNAs miR-26 and miR-33 negatively regulate the translation of ABCA1 mRNA and thus repress the NR1H2, NR1H3-dependent cholesterol efflux from macrophages (Sun D et al. 2012; Rayner KJ et al. 2010). MicroRNA miR-144 also binds the ABCA1 3’UTR to prohibit translation and reduce ABCA1-mediated cholesterol efflux from hepatocytes (de Aguiar Vallim TQ et al. 2013)
Inputs: ABCA1 mRNA [cytosol]
Outputs: ABCA1 [plasma membrane]
Inhibitors (-): ABCA1 mRNA:miR-26 RISC [cytosol] (active unit: miR-26 RISC) | ABCA1 mRNA:miR-144 RISC [cytosol] (active unit: miR-26 RISC) | ABCA1 mRNA:miR-33 RISC [cytosol] (active unit: miR-33 RISC)
Evidence (PubMed): 21187453, 20466885, 22673513, 22209005, 19287193, 10431238, 17604270, 23519696, 17186944
Next: step 7

Reaction 7: NR1H2 binds ABCA1
In addition to its well defined role as a transcription factor, liver X receptor β (LXRβ or NR1H2) can directly bind to the C-terminal region of ATP-binding cassette A1 (ABCA1) in the human macrophage-like (THP-1) and human embryonic kidney 293 (HEK293) cell lines to impact ABCA1 protein function (Hozoji M et al. 2008; Hozoji-Inada M et al. 2011). In the absence of cholesterol accumulation in THP-1 cells, the ABCA1:NR1H2 complex stably localizes to the plasma membrane, but apolipoprotein A-I (apoA-I) binding or cholesterol efflux does not occur (Hozoji M et al. 2008; Hozoji-Inada M et al. 2011). Exogenously added NR1H2 ligands, which mimic cholesterol accumulation, cause NR1H2 (LXRβ) to dissociate from ABCA1, thus freeing ABCA1 for apoA-I binding and subsequent cholesterol efflux (Hozoji M et al. 2008; Hozoji-Inada M et al. 2011). Photoaffinity labeling experiments with 8-azido-[α-(32)P]ATP suggested that the interaction of NR1H2 (LXRβ) with ABCA1 inhibits ATP binding by ABCA1 (Hozoji-Inada M et al. 2011).
Inputs: NR1H2:RXRA [cytosol] + ABCA1 [plasma membrane]
Outputs: NR1H2:RXRA:ABCA1 [plasma membrane]
Where:
  NR1H2:RXRA:ABCA1 = complex of RXRA, NR1H2, ABCA1
Evidence (PubMed): 18782758, 21507939

Reaction 8: Co-repressor complex dissociates from the transcription unit of the ABCA1 gene
In the unliganded state, NR1H2,3 (LXR):RXR heterodimers are bound to DNA response elements in association with co-repressor complexes resulting in repression of target genes such as the ATP-binding cassette transporter (ABCA1) gene (Wagner BL et al. 2003; Jakobsson T et al. 2009). Ligand binding to NR1H2,3 induces conformational changes leading to release of co-repressor complexes and recruitment of co-activator complexes and transcription of target genes. A mammalian two-hybrid analysis, using GAL4 fusions of the receptor interacting domains (ID) from the nuclear receptor corepressor (NCOR1) and the silencing mediator of retinoic acid and thyroid hormone receptors (SMRT, also known as NCOR2) transiently co-expressed with VP-16 fusions of NR1H3 or NR1H2 ligand binding domains in the monkey kidney fibroblasts CV-1 cells showed that in the absence of ligand, both NR1H2 and NR1H3 interacted with the corepressor IDs of NCOR and SMRT (Wagner BL et al. 2003). Biochemical work has identified a core complex consisting of NCOR, histone deacetylase 3 (HDAC3), transducin β-like proteins (TBL1, TBLR1), and G protein pathway suppressor 2 (GPS2) (Zhang J et al. 2002). Chromatin immunoprecipitation (ChIP) assays in HepG2 cells revealed that, in the absence of GW3965, a synthetic NR1H2,3 agonist, NCOR and HDAC3 were associated with the ABCA1 promoter, while agonist treatment caused their dissociation and induced recruitment of histone acetyltransferase (HAT) CBP and RNA polymerase II (Jakobsson T et al. 2009). TBLR1 was also present at the promoter and unaffected by the ligand status. GPS2 was found to occupy the ABCA1 promoter in the absence of ligand but was released upon GW3965 treatment, while NR1H2,3 (LXR) recruitment was observed already in the absence of ligand and further enhanced upon ligand activation (Jakobsson T et al. 2009). The inclusion of anti-RXR antibody in the re-ChIP assays demonstrates that GPS2 associates with the LXR:RXR heterodimer. Importantly, similar recruitment patterns were obtained in human THP-1 macrophages. Thus, at the ABCA1 promoter, NR1H2,3 ligand triggers exchange of a GPS corepressor complex (containing NCoR, HDAC3, TBLR1) for the coactivator complex devoid of GPS2 (Jakobsson T et al. 2009).
Inputs: ABCA1gene:LXR:RXR:LXR ligands:NCOR:GPS2:TBL1:HDAC3
Outputs: ABCA1gene:LXR:RXR:LXR ligands + NCOR:GPS2:TBL1:HDAC3
Location: nucleoplasm
Evidence (PubMed): 11931768, 19481530, 12897148, 22541735
Next: step 9

Reaction 9: NCOA1 binds the ABCA1gene:LXR:RXR:LXR ligands complex
Liver X receptor LXRα (NR1H3) or LXRβ (NR1H2) heterodimerizes with retinoid X receptors (RXR) and binds to LXR-response elements (LXREs) consisting of a direct repeat of the core sequence 5'-AGGTCA-3' separated by 4 nucleotides (DR4) in the DNA of target genes (Wiebel FF & Gustafsson JA 1997). Under basal conditions, the NR1H2,3:RXR heterodimer is bound to a co-repressor complex in the promoter area of the target genes (Jakobsson T et al. 2009). On ligand activation the co-repressor complex dissociates and is replaced by coactivators. Chromatin immunoprecipitation (ChIP) assays showed the oxysterol-induced interaction of the nuclear receptor coactivator 1 (NCOA1, also known as SRC1) and E1A-associated protein p300 (EP300) with the DR-4 element of the ABCA1 gene promoter (Huuskonen J et al. 2004). This study was performed with human embryonic kidney 293T (HEK293) cells stably overexpressing FLAG-tagged LXRα (Huuskonen J et al. 2004). NCOA1 (SRC1) belongs to the family of p160 coactivators which interact directly with nuclear receptors via LXXLL motifs (L indicates leucine; X, any amino acid), and with other members of the p160 coactivator complex via AD1 and AD2 interaction domains (reviewed in: Xu J & Li Q 2003; Xu L et al. 2009). NCOR1 recruits the transcriptional co-activator EP300 (Chan HM & La Thangue NB 2001). NCOA1 and EP300 are thought to induce local changes in the nucleosome structure via co-activator binding activity, acetylation or methylation of histones and other components of the transcription unit (reviewed in Xu J & Li Q 2003; Xu L et al. 2009; Chan HM & La Thangue NB 2001).
Inputs: ABCA1gene:LXR:RXR:LXR ligands + NCOA1
Outputs: NCOA1:LXR:RXR:LXR ligand:ABCA1 gene
Location: nucleoplasm
Evidence (PubMed): 12805412, 14764426, 19481530, 11559745, 9199332, 19701241
Next: step 10

Reaction 10: NCOA1 recruits EP300 to the ABCA1 promoter
Activation of liver X receptors LXRα (NR1H3) and LXRβ (NR1H2) induces expression of ATP-binding cassette transporter A1 (ABCA1) (Jakobsson T et al. 2009). NR1H2,3 form functional dimers with retinoid X receptors (RXR) that bind to LXR-response elements (LXREs) in the DNA of target genes (Wiebel FF & Gustafsson JA 1997). Nuclear receptor coactivator 1 (NCOA1, also known as SRC1) binds to the ABCA1 gene promoter via oxysterol-induced NR1H3:RXR heterodimer (Huuskonen J et al. 2004). NCOA1 recruits E1A-associated protein p300 (EP300 or p300) leading to a maximal activation of ABCA1 promoter activity (Huuskonen J et al. 2004). EP300 are homologous coactivators capable of binding to the AD1 domain of p160 coactivators such as NCOA1.
EP300, NCOA1 and other members of the p160 coactivator complex contribute to active chromatin structures via coactivator binding activity, acetylation or methylation of histones and other components of the transcription unit (reviewed in Xu J & Li Q 2003; Xu L et al. 2009; Chan HM & La Thangue NB 2001).
Inputs: NCOA1:LXR:RXR:LXR ligand:ABCA1 gene + EP300
Outputs: EP300:NCOA1:LXR:RXR:LXR ligand:ABCA1 gene
Location: nucleoplasm
Evidence (PubMed): 12805412, 14764426, 11559745, 9199332, 19701241

Reaction 11: LXR binds the ARL4C gene
Cholesterol-loading or treatment with the synthetic agonists of liver X-receptors alpha (LXRα, NR1H3) and beta (LXRβ, NR1H2), such as T0901317 or GW3965, signiﬁcantly induced the expression of ADP-ribosylation factor-like 4C (ARL4C or ARL7) in murine RAW 264.7 and human THP1 macrophage cell lines (Hong C et al. 2011; Engel T et al. 2004; Sun D et al. 2012). Similar regulation of ARL4C mRNA expression was observed in human peripheral blood-derived monocytes (Hong C et al. 2011). Sequence analysis of the ARL4C 5'-flanking region identified two LXR response elements (LXRE) containing variant direct repeats with a 4 nucleotide spacer (DR4) at –1405 bp and −5215 bp relative to the transcription start site (Hong C et al. 2011). Electrophoretic mobility shift assay showed that LXR:RXR heterodimers efficiently bind the putative ARL4C LXREs to regulate transcription from the promoter (Hong C et al. 2011).
Inputs: ARL7 gene (ARL4C) + LXR:RXR + LXR ligand
Outputs: LXR:RXR:LXR ligand:ARL4C gene
Location: nucleoplasm
Where:
  LXR:RXR:LXR ligand:ARL4C gene = complex of ARL7 gene (ARL4C), LXR:RXR, LXR ligand
Evidence (PubMed): 21187453, 22673513, 15147902
Next: step 12

Reaction 12: ARL4C gene transcription regulated by NR1H2,3
The ADP-ribosylation factor-like protein 4C (ARL4C, also known as ARL7) gene is transcribed to yield mRNA. Cholesterol-loading or treatment with the synthetic agonists of liver X-receptors alpha (LXRα, NR1H3) and beta (LXRβ, NR1H2), such as T0901317 or GW3965, signiﬁcantly induced the expression of ARL4C in murine RAW 264.7 and human THP1 macrophage cell lines (Hong C et al. 2011; Engel T et al. 2004; Sun D et al. 2012). Transcriptional studies of primary macrophages from single and double knockout NR1H2 or NR1H3 mice treated with LXR ligands GW3965 or T0901317 revealed that both receptors independently regulate ARL4C and induction was abolished only in the absence of both receptors (Hong C et al. 2011). Induction of ARL4C mRNA expression by NR1H2 or NR1H3 agonist was preserved in the presence of cycloheximide, indicating that new protein synthesis is not required for the effect of LXRs on ARL7. Similar regulation of ARL4C mRNA expression was observed in human peripheral blood-derived monocytes (Hong C et al. 2011). NR1H2 or NR1H3 stimulation of ARL4C has been shown to transport cholesterol to the membrane for the ATP-binding cassette transporter A1 (ABCA1)-associated cholesterol removal (Engel T et al. 2004). Overexpression of ARL4C in HeLa cells enhances APOA1-mediated cholesterol efflux (Engel T et al. 2004).
Inputs: ARL7 gene (ARL4C) [nucleoplasm]
Outputs: ARL4C mRNA [cytosol]
Activators (+): LXR:RXR:LXR ligand:ARL4C gene [nucleoplasm]
Evidence (PubMed): 21187453, 22673513, 15147902
Next: step 13, step 14

Reaction 13: miR-26 binds to the 3'UTR of the ARL4C mRNA
A small non-coding RNA miR-26 was identified as a liver X receptor (LXR or NR1H2,3)-responsive miRNA that is downregulated in the presence of LXR agonist T0901317 (Sun D et al. 2012). miR-26 suppressed the translation of ADP-ribosylation factor-like 4C (ARL4C or ARL7) mRNA in NR1H2,3 (LXR)‐activated human (THP-1) and mouse (RAW264.7) macrophages. Bioinformatic tools for miRNA target prediction showed that the seed regions of miR‐26a and miR‐26b were complementary to the ARL4C 3′UTR (Sun D et al. 2012). The miR-26 binding sites in ARL4C 3′UTR were highly conserved among mammals (Sun D et al. 2012). Further, 3'UTR luciferase reporter assay using human embryonic kidney cells (HEK293T) showed that a miR-26 mimetic inhibits ARL4C 3′UTR luciferase reporter activity and this is absent with the mutant ARL4C 3′UTR firefly luciferase reporter (Sun D et al. 2012). Similar results were obtained for another NR1H2,3-regulated gene ATP-binding cassette transporter A1 (ABCA1). Moreover, miR‐26 was shown to suppress the NR1H2,3‐dependent cholesterol efflux in RAW264.7 cells by targeting ARL4C and ABCA1 (Sun D et al. 2012). This Reactome event describes the miR-26-regulated translation of ARL4C mRNA in responce to NR1H2,3 ligands. The annotation is based on the study with GW3965 and T0901317, the synthetic agonists of NR1H2,3 (Sun D et al. 2012).
Inputs: miR-26 RISC + ARL4C mRNA
Outputs: ARL4C mRNA:miR-26 RISC
Location: cytosol
Where:
  ARL4C mRNA:miR-26 RISC = complex of miR-26 RISC, ARL4C mRNA
Evidence (PubMed): 22673513
Next: step 14

Reaction 14: ARL4C mRNA is translated
The ADP-ribosylation factor-like 4C (ARL4C or ARL7) mRNA is translated to yield ARL4C protein. ARL4C localizes to both the cell surface membrane and nucleus; however, a GDP-restricted mutant (Arl4c T27N) is mainly distributed in the cytoplasm (Engel T et al. 2004; Heo WD et al. 2006). Further, mutant constructs showed that effective plasma membrane targeting of ARL4C required an N-terminal myristoyl motif as well as a flexible C-terminal polybasic tail, which suggests that the two ends of the protein synergistically support cell surface targeting (Heo WD et al. 2006).
Cholesterol-loading or treatment with the synthetic agonists of liver X-receptors alpha (LXRα, NR1H3) and beta (LXRβ, NR1H2), such as T0901317 or GW3965, signiﬁcantly induced the expression of ARL4C in murine RAW 264.7 and human THP1 macrophage cell lines (Hong C et al. 2011; Engel T et al. 2004; Sun D et al. 2012). Similar regulation of ARL4C mRNA expression was observed in human peripheral blood-derived monocytes (Hong C et al. 2011). NR1H2 or NR1H3 stimulation ARL4C has been shown to transport cholesterol to the membrane for the ATP-binding cassette transporter A1 (ABCA1)-associated cholesterol removal (Engel T et al. 2004). Overexpression of ARL4C in HeLa cells has been shown to enhance APOA1-mediated cholesterol efflux (Engel T et al. 2004). MicroRNA miR-26 represses NR1H2,3-dependent cholesterol efflux by targeting ARL4C mRNA (Sun D et al. 2012).
Inputs: ARL4C mRNA [cytosol]
Outputs: ARL4C [plasma membrane]
Inhibitors (-): ARL4C mRNA:miR-26 RISC [cytosol] (active unit: miR-26 RISC)
Evidence (PubMed): 21187453, 22673513, 15147902, 17095657

Reaction 15: NR1H2,3 binds the NR1H3 gene
The gene expression of liver X receptor alpha (LXRα or NR1H3) is autoinduced in a tissue-specific manner ((Whitney KD et al. 2001; Laffitte BA et al. 2001; Li Y et al. 2002). In contrast, NR1H2 (LXRβ) expression is not autoregulated. NR1H3 (LXRα) induction was observed in multiple human cell types including monocyte-derived macrophages, the TPH-1 macrophage cell line and skin fibroblasts in response to NR1H3 and NR1H2 ligands (20(S)-hydroxycholesterol, 22(R)-hydroxycholesterol, 24(S),25-epoxycholesterol, GW3965 or T0901317) (Whitney KD et al. 2001; Laffitte BA et al. 2001; Li Y et al. 2002). No autoregulatory induction of NR1H3 was observed in mouse macrophages (Whitney KD et al. 2001; Laffitte BA et al. 2001; Li Y et al. 2002). There are conflicting data in the literature as to whether this autoregulatory loop is present (Lafitte BA et al. 2001; Li Y et al. 2002) or absent (Whitney DK et al. 2001) in human adipocytes and hepatocytes. T0901317 treatment up-regulated the gene expression of NR1H3 in a dose- and time-dependent fashion in differentiated human THP-1 cells (Li Y et al. 2002). Analysis of the human NR1H3 promoter revealed three LXR response elements (LXREs) (Laffitte BA et al. 2001; Li Y et al. 2002). One exhibited strong affinity for both NR1H2:RXR and NR1H3:RXR (Li Y et al. 2002). Deletions or mutations of this LXRE led to a dramatic loss in the ability of the promoter to respond to T0901317 in transient transfection assays in human hepatocarcinoma Huh-7 cells (Li Y et al. 2002). The other two LXREs are identical to each other, were found within highly conserved Alu repeats, and exhibited selective binding to NR1H3:RXR. In transfections, the first LXRE acted as a strong mediator of both NR1H3 (LXRα) and NR1H2 (LXRβ) activity, whereas the second LXRE acted as a weaker and selective mediator of NR1H3 (LXRα) activity (Li Y et al. 2002).
Inputs: LXR:RXR + LXR ligand + LXRA gene (NR1H3)
Outputs: NR1H3 gene:LXR:RXR:LXR ligands
Location: nucleoplasm
Where:
  NR1H3 gene:LXR:RXR:LXR ligands = complex of LXR:RXR, LXR ligand, LXRA gene (NR1H3)
Evidence (PubMed): 11604492, 11875109, 11546778

Reaction 16: NR1H3 gene transcription regulated by NR1H2,3
The liver X receptor alpha (LXRα or NR1H3) gene is transcribed to yield mRNA. The NR1H3 gene expression is auto-inducible ((Whitney KD et al. 2001; Laffitte BA et al. 2001; Li Y et al. 2002). NR1H3 (LXRα) induction was observed in multiple human cell types including monocyte-derived macrophages, the THP1 macrophage cell line and skin fibroblasts in response to NR1H3 and NR1H2 (LXRβ) ligands (20(S)hydroxycholesterol, 22(R)hydroxycholesterol, 24(S),25-epoxycholesterol,
GW3965 or T0901317) (Whitney KD et al. 2001; Laffitte BA et al. 2001; Li Y et al. 2002). This induction was mediated via LXR response elements (LXREs) found within the NR1H3 promoter ((Whitney KD et al 2001; Laffitte BA et al. 2001; Li Y et al. 2002). The autoregulatory loop led to the selective induction of NR1H3 gene expression whereas NR1H2 (LXRβ) was not induced (Whitney KD et al. 2001; Lafitte B et al. 2001; Li Y et al. 2002). The increased NR1H3 levels induce expression of its downstream target genes such as ABCA1, ABCG1 providing a simple yet exquisite mechanism for cells to respond to LXRs ligands and cholesterol loading (Li Y et al. 2002).
Inputs: LXRA gene (NR1H3) [nucleoplasm]
Outputs: NR1H3 mRNA [cytosol]
Activators (+): NR1H3 gene:LXR:RXR:LXR ligands [nucleoplasm]
Evidence (PubMed): 11604492, 11875109, 11546778
Next: step 18, step 17

Reaction 17: miR-613 binds to the 3'UTR of the NR1H3 mRNA
Translation of liver X receptor α (LXRα or NR1H3) mRNA is negatively regulated by microRNA 613 (miR-613), which binds directly to the specific miRNA response element (613MRE) within the 3'UTR of NR1H3 mRNA (Ou Z et al. 2011; Zhong D et al. 2013). The expression of miR-613 itself was induced upon the activation of NR1H3. However, miR-613 did not appear to be a direct NR1H3 target gene (Ou Z et al. 2011). Instead, the positive regulation of miR-613 by NR1H3 was mediated by the sterol regulatory element binding protein (SREBP)-1c, a known NR1H2,3 target gene (Ou Z et al. 2011). The binding of miR-613 to NR1H3 mRNA repressed lipogenesis in human liver carcinoma HepG2 cells and this was reversed by NR1H3 overexpression (Zhong D et al. 2013).
Inputs: NR1H3 mRNA + miR-613 RISC
Outputs: NR1H3 mRNA:miR-613 RISC
Location: cytosol
Where:
  miR-613 RISC = any of miR-613:EIF2C2:MOV10:TNRC6, miR-613:EIF2C1,3,4:MOV10:TNRC6
  miR-613:EIF2C2:MOV10:TNRC6 = complex of TNRC6 (GW182), MOV10, miR-613:AGO2
  miR-613:AGO2 = complex of AGO2, miR-613 (MIR613)
  miR-613:EIF2C1,3,4:MOV10:TNRC6 = complex of TNRC6 (GW182), MOV10, Argonaute1/3/4: miR-613
  Argonaute1/3/4: miR-613 = complex of Nonendonucleolytic Argonaute, miR-613 (MIR613)
  NR1H3 mRNA:miR-613 RISC = complex of NR1H3 mRNA, miR-613 RISC
Evidence (PubMed): 21310851, 23496987

Reaction 18: NR1H3 mRNA is translated
The liver X receptor alpha (LXRα or NR1H3) mRNA is translated to yield NR1H3 protein. MicroRNAs miR-1, miR-206 and miR-613 have been identified as negative regulators of NR1H3 expression and lipogenesis in the liver (Zhong D et al. 2013; Ou Z et al. 2011). Interestingly, miR-206 also regulates NR1H3 in macrophages but in an opposing manner relative to liver (Vinod M et al. 2014). Stably overexpressing miR-206 in THP-1 human macrophages revealed an up-regulation of NR1H3 and miR-206 knockdown led to a down-regulation of NR1H3 and its target genes (Vinod M et al. 2014).
Inputs: NR1H3 mRNA [cytosol]
Outputs: NR1H3 [nucleoplasm]
Inhibitors (-): NR1H3 mRNA:miR-613 RISC [cytosol]
Evidence (PubMed): 21310851, 23499676, 24603323, 23496987

Reaction 19: LXR binds the ABCG8 gene
Liver X receptor alpha (LXRα or NR1H3) is regarded as the major regulator of the ATP-binding cassette (ABC) transporters ABCG5 and ABCG8 mRNA expression. The synthetic agonist T0901317 of NR1H2, 3 markedly upregulated ABCG5 and ABCG8 expression in the small intestine and liver of wild type, but not NR1H3-knockout mice (Repa JJ et al. 2002; van der Veen et al. 2007). The human ABCG5 and ABCG8 genes, each with 13 exons, are located next to each other in a head-to-head configuration on chromosome 2p21 (Remaley AT et al. 2002). Their start codons are separated by a 374-bp intergenic region, which is highly conserved among several species. Using a reporter construct, the intergenic region was found to act as a bidirectional promoter and to harbor binding sites for hepatocyte nuclear factor 4α (HNF4α), liver receptor homolog 1 (LRH1) and GATA transcription factors (Remaley AT et al. 2002; Sumi K et al. 2007; Freeman LA et al. 2004). Through elaborate deletion studies, two regions containing putative LXR responsive elements (LXRE) were identified in ABCG5 and ABCG8 genes (Back SS et al. 2013). Electrophoretic mobility shift (EMSA), chromatin immunoprecipitation (ChIP) and cell reporter assays demonstrated the binding of NR1H3 (and RXR) to two intronic regions of the human ABCG8 gene to confer LXR-mediated regulation of ABCG5 and ABCG8 genes in human liver carcinoma HepG2 cells (Back SS et al. 2013).
In mammalian cells, ABCG5 and ABCG8 form heterodimers that limit absorption of dietary sterols in the intestine and promote cholesterol elimination from the body through hepatobiliary secretion (Berge KE et al. 2000; Graf GA et al. 2002, 2003; reviewed by Yu XH et al. 2014). Consistent with these functions, ABCG5 and ABCG8 are expressed almost exclusively on the brush border membranes of enterocytes and in the canalicular membranes of hepatocytes (Yu XH et al. 2014). ABCG5 and ABCG8 mutations are responsible for sitosterolemia, a genetic disorder in which patients accumulate cholesterol and plant sterols in the circulation and are at increased risk for developing premature cardiovascular disease (Berge KE et al. 2000; Lee MH et al. 2001).
Inputs: ABCG8 gene + LXR:RXR + LXR ligand
Outputs: LXR:RXR:LXR ligand:ABCG8 gene
Location: nucleoplasm
Where:
  LXR:RXR:LXR ligand:ABCG8 gene = complex of ABCG8 gene, LXR:RXR, LXR ligand
Evidence (PubMed): 12208867, 24252657, 11901146, 14504269, 17088263, 11138003, 12150943, 23790976, 11099417

Reaction 20: Expression of ABCG8 regulated by NR1H2 or NR1H3
The ATP-binding cassette sub-family G member 8 (ABCG8) gene is transcribed to yield mRNA and the mRNA is translated to yield protein. In mammalian cells, ABCG8 and ABCG5 form obligate heterodimers that limit absorption of dietary sterols in the intestine and promote cholesterol elimination from the body through hepatobiliary secretion (Berge KE et al. 2000; Graf GA et al. 2002, 2003; reviewed by Yu XH et al. 2014). Consistent with these functions, ABCG5 and ABCG8 are expressed almost exclusively on the brush border membranes of enterocytes and in the canalicular membranes of hepatocytes (Yu XH et al. 2014). ABCG5 and ABCG8 mutations are responsible for sitosterolemia, a genetic disorder in which patients accumulate cholesterol and plant sterols in the circulation and are at increased risk for developing premature cardiovascular disease (Berge KE et al. 2000; Lee MH et al. 2001). In the pathogenesis of cholesterol gallstone disease, the upregulation of ABCG5 and ABCG8 in gallstone patients, possibly mediated by increased NR1H3 (LXRα), may contribute to the cholesterol supersaturation of bile (Jiang ZY et al. 2008). As shown in mice, both Abcg8 and Abcg5 are target genes of the liver X receptor α (LXRα, NR1H3) and can be induced by LXRs agonists (Repa JJ et al. 2002; Yu L et al. 2003). The human ABCG8 and ABCG5 genes, each with 13 exons, are located next to each other in a head-to-head configuration on chromosome 2p21 (Remaley AT et al. 2002). Their start codons are separated by a 374-bp intergenic region, which is highly conserved among several species (Remaley AT et al. 2002). The luciferase reporter assay in human liver carcinoma HepG2 cells revealed that the intergenic region of ABCG5 and ABCG8 genes acted as a bidirectional promoter, and contained binding sites for hepatocyte nuclear factor 4α (HNF4α), liver receptor homolog 1 (LRH1) and GATA transcription factors (Remaley AT et al. 2002; Sumi K et al. 2007; Freeman LA et al. 2004). Further, electrophoretic mobility shift (EMSA), chromatin immunoprecipitation (ChIP) (ChIP), and cell reporter assays demonstrated the binding of NR1H3 to two intronic regions of the human ABCG8 gene to confer LXR-mediated regulation of ABCG5 and ABCG8 genes in HepG2 cells (Back SS et al. 2013). Finally, co-expression of the pABCG8-LUC reporter plasmid with an appropriate combination of the expression plasmids of five transcription factors, NR1H3 (LXRα), RXRα, GATA4, HNF4α, and LRH-1 in the HepG2 cells showed synergistic transcriptional activation of ABCG8 gene (Back SS et al. 2013).
Inputs: ABCG8 gene [nucleoplasm]
Outputs: ABCG8 [plasma membrane]
Activators (+): LXR:RXR:LXR ligand:ABCG8 gene [nucleoplasm]
Evidence (PubMed): 12601003, 18007013, 12208867, 24252657, 11901146, 14504269, 17403900, 11138003, 12150943, 23790976, 11099417, 15121760